Organism: Salmonella paratyphi A (strain AKU_12601)

Sub-pathway: 4-amino-4-deoxy-alpha-L-arabinose undecaprenyl phosphate from UDP-4-deoxy-4-formamido-beta-L-arabinose and undecaprenyl phosphate
Step 1 of 2: Undecaprenyl-phosphate 4-deoxy-4-formamido-L-arabinose transferase, gene arnC (SSPA0529), UniProt B5BCP7, EC 2.4.2.53
  UDP-4-deoxy-4-formamido-beta-L-arabinose + di-trans,octa-cis-undecaprenyl phosphate = 4-deoxy-4-formamido-alpha-L-arabinopyranosyl di-trans,octa-cis-undecaprenyl phosphate + UDP [RHEA:27722]
  Location: Cell inner membrane; Multi-pass membrane protein
  Function: Catalyzes the transfer of 4-deoxy-4-formamido-L-arabinose from UDP to undecaprenyl phosphate. The modified arabinose is attached to lipid A and is required for resistance to polymyxin and cationic antimicrobial peptides.
  Evidence for the pathway: by sequence model
Step 2 of 2: Probable 4-deoxy-4-formamido-L-arabinose-phosphoundecaprenol deformylase ArnD, gene arnD (SSPA0527), UniProt B5BCP5, EC 3.5.1.n3
  4-deoxy-4-formamido-alpha-L-arabinopyranosyl di-trans,octa-cis-undecaprenyl phosphate + H2O = 4-amino-4-deoxy-alpha-L-arabinopyranosyl di-trans,octa-cis-undecaprenyl phosphate + formate [RHEA:27734]
  Evidence for the pathway: by sequence model

Pathway: 4-amino-4-deoxy-alpha-L-arabinose undecaprenyl phosphate biosynthesis (glycolipid biosynthesis) in Salmonella paratyphi A (strain AKU_12601).
